# PAFAH1B3, platelet-activating factor acetylhydrolase 1b, catalytic subunit 3 (29kDa) (Macaca mulatta)

Lipid-related gene in the LIPID MAPS Proteome Database (LMP014473). Gene ID 707570. UniProt F7GVZ1.

Alternate names: platelet-activating factor acetylhydrolase 1b, catalytic subunit 3 (29kDa); platelet-activating factor acetylhydrolase IB subunit gamma; platelet-activating factor acetylhydrolase, isoform Ib, gamma subunit 29kDa;
Map Location: chromosome:19
KEGG pathways: Ether lipid metabolism; Metabolic pathways
GO function: hydrolase activity (IEA)
Domains: SGNH_hydro-type_esterase_dom